MNXR150003: R07580

Reaction: all-trans-zeaxanthin = Thermozeaxanthin
Not balanced or not checked.
Compounds:
- all-trans-zeaxanthin (MNXM1364630; chebi:27547), C40H56O2, charge 0, SMILES CC1=C(/C=C/C(C)=C/C=C/C(C)=C/C=C/C=C(C)/C=C/C=C(C)/C=C/C2=C(C)C[C@@H](O)CC2(C)C)C(C)(C)C[C@H](O)C1
- Thermozeaxanthin (MNXM1371955; keggC:C15983), C54H80O8, charge 0, SMILES CC1=C(/C=C/C(C)=C/C=C/C(C)=C/C=C/C=C(C)/C=C/C=C(C)/C=C/C2=C(C)C[C@@H](OC3O[C@H](COC(=O)CCCCC(C)C)[C@@H](O)[C@H](O)[C@H]3O)CC2(C)C)C(C)(C)C[C@H](O)C1

The same reaction in each source database:
- KEGG R07580: Zeaxanthin <=> Thermozeaxanthin
- ModelSEED rxn07411 (R07580): Zeaxanthin = Thermozeaxanthin
